Text mining of the figure suggests these Homo sapiens genes: BAX, BID, FADD
Text mining of the figure suggests these Mus musculus genes: Bax, Bid, Casp7, Casp9, Fasl, Casp8, Fas, Fadd

Caption: Joan Lewis mapped out [, ] the initial mitochondrial pathway (intrinsic that collaborates with the Death Receptor (extrinsic pathway) to cause apoptotic death). Ping Fan at Georgetown and MD Anderson completed the steps in apoptosis-modulating NF-κB activation by the endoplasmic reticulum stress sensor PERK [] and the role of the glucocorticoid receptor to block estrogen-induced apoptosis. These molecular events in long-term estrogen-deprived breast cancer cells provide transparency to the results of the WHI: estrogen alone decreases breast cancer incidence, whereas estrogen plus MPA increases breast cancer incidence []
Paper: Turning scientific serendipity into discoveries in breast cancer research and treatment: a tale of PhD students and a 50-year roaming tamoxifen team. V. Craig Jordan. Breast Cancer Res Treat. 2021;190(1):19-38. PMC8557169, F4
Pathway figure: Turning scientific serendipity into discoveries in breast cancer research and treatment: a tale of PhD students and a 50-year roaming tamoxifen team
